Candidate Homo sapiens genes, from OCR of the figure and alias matching: CD44, RHO, ILK, MMP9, MMP2

Caption: Important ECM molecules and ECM receptors involved in cancer cell invasion. (A) Binding of HA to CD44 promotes cell invasion. HA-CD44 interaction promotes invasion via the PI3Κ/AKT and Rho signaling pathways. (B) The transport of FN, in its soluble form, to the membrane occurs through the chaperone activity of intracellular HSP90, while eHSP90 regulates the conversion of soluble FN to its insoluble ECM form. (C) Binding of FN to integrin results in MMP-2 and MMP-9 over-expression via the FAK/ILK/ERK/PI3K/NF-κB pathways, and thereby leading to ECM degradation and cancer cell invasion. (D) PEDF binding to integrin results in MMP-2 and MMP-9 down-regulation through inhibition of AKT/ERK signaling pathway. (E) OPN binding to integrin promotes cancer cell invasion by inducing MMP-9 over-expression through the FAK/MEK/ERK/NF-κB pathway. (F) Binding of OPN to CD44 promotes cell invasion.
Paper: Extracellular Molecules Involved in Cancer Cell Invasion. Theodora Stivarou, et al. Cancers (Basel). 2015 Mar;7(1):238-265. PMC4381257, F1
Pathway figure: Important ECM molecules and ECM receptors involved in cancer cell invasion
